Pathway figure: The signaling pathway from EPHB6 to catecholamine biosynthesis in AGCCs
Paper: EPHB6 controls catecholamine biosynthesis by up-regulating tyrosine hydroxylase transcription in adrenal gland chromaffin cells. Wei Shi, et al. J Biol Chem. 2019 Apr 26;294(17):6871-6887. PMC6497964, F8
Candidate Homo sapiens genes, from OCR of the figure and alias matching: EPHB6, AR, EFNB1, ELK1, EGR1, TF, TH
Candidate Mus musculus genes, from OCR of the figure and alias matching: Ephb6, Ar, Efnb1, Elk1, Egr1, Th

Caption: A model of the signaling pathway from EPHB6 to catecholamine biosynthesis in AGCCs. This diagram illustrates a hypothetic pathway from cell surface EPHB6 to CAT biosynthesis in AGCCs. EPHB6 exerts reverse signaling through EFNB1, which transduces signals into AGCCs and activates RAC1. RAC1, in turn, activates MKK7. MKK7 phosphorylates and activates JNK, which further phosphorylates c-Jun. c-Jun phosphorylation leads to increased nuclear AP-1 association with the AP-1 site in the 5′ UTR (+ 383/+393) of the Egr1 gene. This augments Egr1 expression at both the mRNA and protein levels. EGR1 binds to three EGR1-binding sites in the 5′ upstream sequence of the TH gene at −121/−112, −103/−96, and −50/−41 and augments transcription and translation of TH, the rate-limiting enzyme in CAT biosynthesis. This pathway merges with the signaling pathway of AChR > Ca2+ > RAC1 > MKK7 > JNK > c-Jun/AP1 > EGR1 > TH > CAT starting from RAC1 and is necessary for optimal function of the latter. Deletion of EPHB6 (hence, diminished reverse signaling via EFNB1) compromises this signaling pathway, resulting in decreased CAT biosynthesis. The default nongenomic effect of testosterone is to augment K+ outflow via the BK channel, leading to a faster closure of VGCCs and, hence, lower total Ca2+ influx triggered by ACh. EFNB1 reverse signaling negatively regulates such a testosterone effect. In the absence of EPHB6 (hence, reduced EFNB1 reverse signaling), the augmenting effect of testosterone on K+ efflux is now revealed, leading to faster VGCC closure and resulting in a negative effect on the Ca2+ > RAC1 > MKK7 > JNK > c-Jun/AP1 > EGR1 > TH > CAT pathway. On the other hand, although in the 5′ UTR of Egr1 gene there are five SREs, they are not involved in the EPHB6 signaling pathway to TH biosynthesis because the activation of ELK1, which forms a complex with serum-responsive factors to become a transcription factor binding to SRE, and the activation of ELK1 upstream kinases ERK2 and p38MAPK are not affected by EPHB6 deletion. Dark lines with arrows, signaling proven in this study; blocked gray lines with arrows, theoretically possible signaling based on other studies but not functional in AGCCs according to our study; solid dark lines with arrows, signaling proven in this study; dashed gray lines with arrows, theoretically possible signaling based on other studies or hypothetical signaling pathways suggested by this study; dashed gray lines with blockage signs, theoretically possible signaling based on other studies but not functional according to our study; TF, transcription factor; AR, androgen receptor; small open circles, Na+; small solid circles, Ca2+; large empty triangles, testosterone.
